Clonidine
KEGG drug group DG00249

[Class]
- Cardiovascular agent
- DG01738  Centrally-acting antiadrenergic
- DG01456  Adrenergic receptor agonist
- DG01450  alpha-Adrenergic receptor agonist
- DG01449  alpha2-Adrenergic receptor agonist
- DG03231  Antihypertensive

[Members]
- D00281  Clonidine (JAN/USP/INN)  <US>
- D00604  Clonidine hydrochloride (JP19/USP)  <JP/US>

[Comment]
- ATC code: C02AC01 N02CX02 S01EA04
